Cell death pathways triggered by DNA sensors
Nucleic Acid Sensors and Programmed Cell Death. Jonathan Maelfait, et al. J Mol Biol. 2020 Jan 17;432(2):552-568. PMC7322524, F1

Cell death pathways triggered by DNA sensors. (A) The AIM2-like receptors AIM2 and IFI16 recognize dsDNA and induce pyroptosis. AIM2 resides in the cytosol, while IFI16 can sense viruses such as KSHV in the nucleus. Acetylation (Ac) of IFI16 promotes its nuclear export. KSHV antagonizes IFI16 by inducing its proteasomal degradation. AIM2 and IFI16 bind to dsDNA via their HIN200 domains (HIN) and subsequently recruit ASC via Pyrin domain (PYD) interactions. ASC contains a CARD domain, which interacts with the CARD of pro-caspase-1, forming a large molecular weight complex called the “ASC-speck”. Autocatalytic cleavage of procaspase-1 results in the formation of active caspase-1, which cleaves GSDMD releasing the cytotoxic N-terminal fragment (p30) that forms pores in the cell membrane. Caspase-1 also cleaves pro-IL1β, leading to the maturation into its biologically active form. (B) The cGAS/STING pathway detects the presence of dsDNA inside the cytosol and promotes antiviral immunity by inducing type I IFN production. On binding of dsDNA, cGAS synthesizes the cyclic dinucleotide cGAMP, a ligand for the ER-resident protein STING. cGAMP analogues, bacterial cyclic dinucleotides and other molecules such as DMXAA can also bind STING. Activated STING recruits the kinase TBK1, which phosphorylates the transcription factor IRF3. IRF3 then dimerizes and translocates to the nucleus where it controls type I IFN gene expression. STING also induces the activation of the pro-inflammatory transcription factor NF-κB. Engagement of cGAS/STING can also induce cell death presumably via the cell-intrinsic caspase-9 mediated apoptotic pathway. Active caspase-9 activates the executioner caspases 3 and 7. Other outcomes of cGAS/STING stimulation include cellular senescence, inhibition of T cell proliferation and autophagy. The signaling pathways that control these processes are poorly characterized.

Possible Homo sapiens genes, matched automatically to the figure's text: GSDMD, IL1B, CGAS, AIM2, TBK1, IRF3
